SLP1 (SGD:S000005680)
Organism: Saccharomyces cerevisiae S288C
Type: Gene Ontology causal activity model

Annotated activities:
- SLP1 acts in protein folding in endoplasmic reticulum [high throughput genetic interaction phenotypic: PMID 19325107]
- SLP1 has no recorded molecular function [no data found: GO_REF:0000015]
Other statements:
- SLP1 (located in cell periphery) [high throughput direct assay: PMID 26928762]
- SLP1 (located in endoplasmic reticulum membrane) [direct assay: PMID 23275891]